A lipid-related gene of Homo sapiens (LIPID MAPS Proteome Database).

Summary: The protein encoded by this gene binds high density lipoprotein (HDL) and may function to regulate excess cholesterol levels in cells. The encoded protein also binds RNA and can induce heterochromatin formation. Three transcript variants encoding two different isoforms have been found for this gene. [provided by RefSeq, Aug 2011]
Function: Appears to play a role in cell sterol metabolism. It may function to protect cells from over-accumulation of cholesterol.
Similarity: Contains 14 KH domains. {ECO
Subcellular Location: Cytoplasm . Nucleus .
GO function: lipid binding (TAS); poly(A) RNA binding (IDA)
GO process: cholesterol metabolic process (TAS); lipid transport (IEA)
GO component: cytoplasm (IDA); high-density lipoprotein particle (IEA); nucleus (IEA); plasma membrane (TAS)
Domains: K Homology domain; K Homology domain, type 1

Together, these records describe HDLBP, high density lipoprotein binding protein (Homo sapiens).